Curated chemical-gene interactions, Comparative Toxicogenomics Database
Organism: Rattus norvegicus

Effects on cell and tissue processes:
- the compound results in decreased cholesterol biosynthetic process, in Lens, Crystalline, Cells, Cultured (PMID 34890705)
- [the compound results in decreased cholesterol biosynthetic process] which results in decreased abundance of Cholesterol, in Lens, Crystalline, Cells, Cultured (PMID 34890705)
- the compound affects glutathione metabolic process, in Lens, Crystalline, Cells, Cultured (PMID 34890705)
- [the compound affects glutathione metabolic process] which results in decreased abundance of Glutathione, in Lens, Crystalline, Cells, Cultured (PMID 34890705)

Compound: posaconazole (MeSH C101425)
